beta-D-galactosyl-(1->4)-beta-D-glucosyl-(1<->1)-N-acylsphingosine (Homo sapiens): relations recorded in Recon X
Pathway Commons derived these pairs by rule from the database's reactions. Any PMIDs belong to those reactions, and may not test the pair.

beta-D-galactosyl-(1->4)-beta-D-glucosyl-(1<->1)-N-acylsphingosine is produced from D-glucosyl-N-acylsphingosine [PMID 11172001]; UDP-D-galactose(2-) [PMID 11172001].
beta-D-galactosyl-(1->4)-beta-D-glucosyl-(1<->1)-N-acylsphingosine is used to produce 1-(3-O-sulfo-beta-D-galactosyl-(1->4)-beta-D-glucosyl)-N-acylsphingosine [PMID 1330860]; adenosine 3',5'-bismonophosphate(4-) [PMID 1330860, 8830034, 9030544, 23574804].
beta-D-galactosyl-(1->4)-beta-D-glucosyl-(1<->1)-N-acylsphingosine reacts with 3'-phosphonato-5'-adenylyl sulfate(4-) [PMID 1330860, 8830034, 9030544, 23574804].